Organism: Homo sapiens
Source: TCDB, family

Members (5):
- SLC15A1, SLC15A2, SLC15A3, SLC15A4, SLC15A5

Category: Proton-dependent Oligopeptide Transporter (POT/PTR)